Pathway figure: Major elements of the Rho signaling pathway
Paper: Next Generation Sequencing Analysis of Gene Regulation in the Rat Model of Retinopathy of Prematurity. Rachel M. Griffith, et al. Doc Ophthalmol. ;127(1):13-31. PMC3775648, F4
Possible Homo sapiens genes, matched automatically to the figure's text: EPHA1, ARHGAP4, RHOA

Caption: Major elements of the Rho signaling pathway. Symbology as in .
